Rhizoferrin biosynthesis, ornithine + citrate => rhizoferrin
KEGG module M01057
Type: Pathway module

## Reaction steps
1. L-Ornithine + Citrate => N-Citrylornithine. L-Ornithine + Citrate + ATP <=> N-Citrylornithine + Diphosphate + AMP (R13585).
2. N-Citrylornithine => N-Citryputrescine. N-Citrylornithine <=> N-Citryputrescine + CO2 (R13586).
3. N-Citryputrescine + Citrate => Rhizoferrin. N-Citryputrescine + Citrate + ATP <=> Rhizoferrin + Diphosphate + AMP (R13587).

## Required orthologs, block by block
1. N-citrylornithine/rhizoferrin synthase (fslA, figA, K28702)
2. N-citrylornithine decarboxylase (fslC, figC, K28703)

## Logical definition
K28702 K28703

## Pathways
Biosynthesis of various siderophores (map00975)
Metabolic pathways (map01100)
Biosynthesis of secondary metabolites (map01110)
